Proteinase-activated receptors
Class: G protein-coupled receptor

Members:
PAR1: F2R (coagulation factor II thrombin receptor)
PAR2: F2RL1 (F2R like trypsin receptor 1)
PAR3: F2RL2 (coagulation factor II thrombin receptor like 2)
PAR4: F2RL3 (F2R like thrombin or trypsin receptor 3)